# 3-oxoadipate enol-lactonase
EC 3.1.1.24
Class: Hydrolases > Acting on ester bonds > Carboxylic-ester hydrolases
Systematic name: 4-carboxymethylbut-3-en-4-olide enol-lactonohydrolase
Also called: carboxymethylbutenolide lactonase; beta-ketoadipic enol-lactone hydrolase; 3-ketoadipate enol-lactonase; 3-oxoadipic enol-lactone hydrolase; beta-ketoadipate enol-lactone hydrolase

[Reaction]
  3-oxoadipate enol-lactone + H2O = 3-oxoadipate

[Reactions in KEGG]
  2-Oxo-2,3-dihydrofuran-5-acetate + H2O <=> 3-Oxoadipate (R02991)

[Substrates]
  3-oxoadipate enol-lactone; H2O

[Products]
  3-oxoadipate

[Pathways]
  Benzoate degradation (map00362)
  Metabolic pathways (map01100)
  Microbial metabolism in diverse environments (map01120)

[Comment]
  The enzyme acts on the product of EC 4.1.1.44 4-carboxymuconolactone decarboxylase.

[Orthologs]
  3-oxoadipate enol-lactonase (pcaD, K01055)
  3-oxoadipate enol-lactonase / 4-carboxymuconolactone decarboxylase (pcaL, K14727)

[History]
  EC 3.1.1.24 created 1961 as EC 3.1.1.16, part transferred 1972 to EC 3.1.1.24

[References]
  Ornston LN. The conversion of catechol and protocatechuate to beta-ketoadipate by Pseudomonas putida. II. Enzymes of the protocatechuate pathway. J Biol Chem 241:3787-94 (1966) PMID:5916392
  Ornston LN. Conversion of catechol and protocatechuate to beta-ketoadipate (Pseudomonas putida). Methods Enzymol 17A:529-549 (1970)
